Developmental Lineage of Pancreatic Acinar Cells (part 1 of 2)

Organism: Homo sapiens
Source: Reactome R-HSA-9925561

Part of: Developmental Cell Lineages of the Exocrine Pancreas

The exocrine pancreas, which comprises more than 95% of the pancreas mass, consists of lobules formed by tubuloacinar glands that are built by two cell types: acinar cells and ductal cells. A third, centroacinar cells type has been identified in murine studies, but their existence and functional role is under debate. Acinar cells are large pyramidal secretory epithelial cells, with apical-basal polarization, that surround the lumen of the acinus. Acinar cells have prominent endoplasmic reticulum and Golgi networks, and their cytoplasm contains a large number of secretory zymogen granules, filled with various digestive enzymes, that are clustered in the vicinity of the apical surface. At the surface of the lumen, acinar cells are attached to each other by apical tight junctions, while their basal surfaces are associated with the basal lamina. For overview, please refer to Liggitt and Dintzis, “Pancreas”, 241-250. For review, please refer to Tritschler et al. 2017.
Pancreatic acinar cells originate from definitive endoderm cells that form during gastrulation, and then undergo patterning along anterior/posterior, dorsal/ventral, and median/lateral axes, producing, among other embryonal cell types, endoderm cells of dorsal and ventral foregut, which, after transitioning through an intermediary duodeno-pancreatic endoderm cell state for dorsal foregut endoderm and possibly a hepato-pancreatic or pancreato-biliary intermediary state for ventral foregut endoderm, give rise to multipotent pancreatic progenitor cells (MPCs) that form dorsal and ventral pancreatic buds (Yu et al. 2019, reviewed in Jennings et al. 2015). Developing pancreas undergoes branching morphogenesis, which results in the apical-basal polarity that is critical for establishing the acinar-ductal functional unit (Darrigrand et al. 2024). Both dorsal and ventral MPCs located at the tips of the developing, branching pancreas, start committing to the acinar cell fate from Carnegie stage 19 (45-47 days post conception) of human embryonic development and around embryonic day E12 during mouse development, initially becoming distinct tip progenitors, and then pro-acinar and acinar cells (Yu et al. 2019, reviewed in Jennings et al. 2015).
References, PMID: 30737258, 26395141, 28951822, 38237591

Steps in order, 3 in all:

1. Primary multipotent pancreatic progenitor cell produces pancreatic tip progenitor cell
The primary multipotent pancreatic progenitor cells (MPCs) are initially undifferentiated and can give rise to both tip and trunk cells (reviewed in Jennings et al. 2015). As development progresses, at Carnegie stage CS19 (45-47 days post-conception, corresponding to post-conception week PCW7 or gestation week GW9) in humans, GATA4 becomes restricted to peripheral, tip MPCs (Jennings et al. 2013), located at the ends (tips) of the growing branches of the pancreatic epithelium (reviewed in Jennings et al. 2015). Branching morphogenesis of pancreas does not follow the stereotypical branching pattern where branches grow by splitting of an initial stem (reviewed in Flasse et al. 2021). Instead, a microlumen is formed in a mass of MPCs and nearby microlumen fuse and progressively connect into a tree through stochastic tubulogenesis, with tip cells lining the central lumen which will become acini, while the trunk cells line the tubules that will eventually become ducts (reviewed in Flasse et al. 2021). CDC42 is essential for initiating microlumen formation and initial tubulogenesis, as well as for the establishment of tip-trunk polarity (Kesavan et al. 2009). Tip multipotent pancreatic progenitor cells continue to proliferate and initially maintain their multipotent state but become increasingly committed to the exocrine fate (Villani et al. 2019).
Tip progenitors are MPC-like and their markers tested so far largely overlap with MPC markers:
Table of markers of pancreatic tip progenitor cells. Marker (protein/RNA)Literature ReferenceCellMarker database – RNA/Protein (Hu et al. 2022)PanglaoDB – RNA (Franzén et al. 2019)FOXA2 (protein)Jennings et al. 2013 (protein: tip progenitor cells at CS19)NANAGATA4 (protein)Jennings et al. 2013 (protein: tip progenitor cells at CS19)NANANKX6-1 (protein)Jennings et al. 2013 (protein: tip progenitor cells at CS19)
Gage et al. 2015 (protein: human fetal pancreas gestational week GW13);NANAPDX1 (protein)Jennings et al. 2013 (protein: tip progenitor cells at CS19);
Gage et al. 2015 (protein: human fetal pancreas gestational week GW13);NANAPTF1A (protein, RNA)Villani et al. 2019 (protein, RNA: human fetal pancreas gestational weeks GW13-17);
Olaniru et al. 2023 (RNA: human fetal pancreas GW8-12);NANASOX9 (protein, RNA)Jennings et al. 2013 (protein: tip progenitor cells at CS19);
Villani et al. 2019 (protein, RNA: human fetal pancreas gestational weeks GW13-17)NANA
PTF1A is highly expressed in tip progenitor cells at mRNA and protein levels and is necessary for their commitment to the acinar lineage (Villani et al. 2019, Olaniru et al. 2019). Expression of RBPJL, cofactor of PTF1A involved in the transcriptional regulation of genes specific to the acinar lineage, in tip progenitor cells at the RNA level (Olaniru et al. 2023) marks their differentiation toward the acinar cell fate. The switch, at the protein level, from RBPJ to RBPJL within the PTF1 complex (complex of PTF1A and RBPJ or RBPJL) is essential for the final step of acinar cell maturation (Masui et al. 2010) and is facilitated by the nuclear hormone receptor NR5A2 (Hale et al. 2014).
Inputs: primary multipotent pancreatic progenitor cell
Outputs: pancretic tip progenitor cell
References, PMID: 36513063, 19914171, 25063451, 30951143, 36300619, 33820626, 20398665, 31631582, 26395141, 23630303, 26633894
Follows, from another pathway: Duodeno-pancreatic endoderm cell produces primary multipotent pancreatic progenitor cell (in Developmental Lineage of Multipotent Pancreatic Progenitor Cells); Ventral foregut endoderm cell produces primary multipotent pancreatic progenitor cell (in Developmental Lineage of Multipotent Pancreatic Progenitor Cells)
Leads to: step 2

2. Pancreatic tip progenitor cell produces pancreatic pro-acinar cell
Tip multipotent pancreatic progenitor cells produce pancreatic pro-acinar cells (reviewed in Jennings et al. 2015). Pro-acinar cells are still in a precursor state, meaning they are not fully mature but are on the path to becoming fully functional acinar cells (reviewed in Jennings et al. 2015). At the Carnegie stage 19 (CS19, corresponding to post-conception day 46 during post-conception week PCW7 or gestation week GW9) and 21 (CS21, corresponding to post-conception day 51 during PCW8 or GW10) of human embryonic development, the peripheral, GATA4-positive tip cells start to express carboxypeptidase 1 (CPA1). These CPA1-positive cells, considered to be pro-acinar cells, are initially still positive for NKX6-1 (also known as NKX6.1) (Jennings et al. 2013) and SOX9 (Jennings et al. 2013; Villani et al. 2019). Pro-acinar cells gradually lose expression of the latter two proteins so that expression of GATA4 in mature acinar cells is mutually exclusive with expression of NKX6-1 and SOX9 (Jennings et al. 2013). Similarly, based on an immunohistology study of human embryonic development, while at 13.5 weeks of gestation age (GW13) all CPA1-positive cells are also positive for SOX9, the expression of CPA1 and SOX9 is largely mutually exclusive at GW17 (Villani et al. 2019). SOX9-positive cells expressing CPA1 are also positive for PTF1A and PDX1 (Villani et al. 2019). PTF1A continues to play a central role in the maturation and maintenance of acinar cells by regulating the expression of genes involved in digestive enzyme production (reviewed in Jin and Xiang 2019).
Pro-acinar cells are characterized by expression of the following markers:
Table of markers of pancreatic pro-acinar cells.Marker (protein/RNA)Literature ReferenceCellMarker database – RNA/Protein (Hu et al. 2022)PanglaoDB – RNA (Franzén et al. 2019)CPA1 (protein, RNA)Jennings et al. 2013 (protein: pro-acinar cells at CS19 and CS21);
Villani et al. 2019 (protein: pro-acinar cells at GW13);
Olaniru et al. 2023 (RNA: pro-acinar cells at GW14);NANACTRC (RNA)Olaniru et al. 2023 (RNA: pro-acinar cells at GW14);NANAFOXA2 (protein)Jennings et al. 2013 (protein: pro-acinar cells at CS19 and CS21)NANAGATA4 (protein)Jennings et al. 2013 (protein: pro-acinar cells at CS19 and CS21)NANAGP2 (RNA)Olaniru et al. 2023 (RNA: pro-acinar cells at GW14);NANANKX6-1 (protein)Jennings et al. 2013 (protein: pro-acinar cells at CS19 and CS21)NANAPDX1 (protein)Villani et al. 2019 (protein: pro-acinar cells at GW13)NANAPRSS2 (RNA)Olaniru et al. 2023 (RNA: pro-acinar cells at GW14);NANAPTF1A (protein)Villani et al. 2019 (protein: pro-acinar cells at GW13)NANASOX9 (protein)Jennings et al. 2013 (protein: pro-acinar cells at CS19 and CS21)
Villani et al. 2019 (protein: pro-acinar cells at GW13)NANA
Based on mouse data, FGF8 and FGF10 stimulate differentiation of acinar cells (Yamaoka et al. 2010), among other potential soluble morphogens (reviewed in Cleveland et al. 2012), but human data is limited.
Inputs: pancretic tip progenitor cell
Outputs: pancreatic pro-acinar cell
References, PMID: 36513063, 30470852, 30951143, 36300619, 22743232, 31631582, 26395141, 23630303, 11890684
Leads to: step 3